CDC123 (SGD:S000004205)
GO-CAM causal activity model. Organism: Saccharomyces cerevisiae S288C.

Annotated activities:
- CDC123 has ATP binding [sequence similarity: PMID 26211610]
- CDC123 has magnesium ion binding [sequence similarity: PMID 26211610]
Other statements:
- CDC123 (located in cytoplasm) [high throughput direct assay: PMID 14562095]